Indoramin
KEGG drug group DG00254

## Class
* Cardiovascular agent
* DG01739  Peripherally-acting antiadrenergic
* DG01466  Adrenergic receptor antagonist
* DG01465  alpha-Adrenergic receptor antagonist
* DG01457  alpha1-Adrenergic receptor antagonist

## Members
* D04531  Indoramin (USAN/INN)
* D04532  Indoramin hydrochloride (USAN)

## Comment
* ATC code: C02CA02
